ADCY3
Type: protein
Organism: Homo sapiens
Identifier: O60266
Protein name: Adenylate cyclase type 3

Curated causal relations that act on it:
1. NF1 (Neurofibromin) up-regulates ADCY3 (indirect).
  Evidence (PMID 24431436; Homo sapiens): Nf1encodes neurofibromin, a protein with multiple functions including ras inactivation (ras gtpase-activating protein or rasgap) and adenylyl cyclase (ac) activation
2. GNAL (Guanine nucleotide-binding protein G(olf) subunit alpha) up-regulates the activity of ADCY3 by binding.
  Evidence (PMID 23817016; Homo sapiens, entorhinal cortex): Subsequently, the Gaolf subunit activates the integral membrane protein adenylyl cyclase type III (AC3), leading to the conversion of adenosine triphosphate (ATP) into cyclic adenosine monophosphate (cAMP)
3. CAMK2G (Calcium/calmodulin-dependent protein kinase type II subunit gamma) down-regulates the activity of ADCY3 by phosphorylation at Ser1076 (NVASRMEsTGVMGNI).
  Evidence (PMID 8798667; Homo sapiens, HEK-293 cell): Phosphorylation and inhibition of type III adenylyl cyclase by calmodulin-dependent protein kinase II in vivo.   Site-directed mutagenesis of a CaM kinase II consensus site (Ser-1076 to Ala-1076) in III-AC greatly reduced Ca2+-stimulated phosphorylation and inhibition of III-AC in vivo.